MNXR143272: Phosphatidylglycine Synthase (SA) 2

Reaction: 50 CMP (MNXM1103302) + Phosphatidylglycine SA2 (MNXM3695) = 50 glycine (MNXM29) + CDPdiacylglycerol (Saureus) (MNXM90614)
Not balanced or not checked.
Compounds:
- CMP (MNXM1103302; chebi:60377), C9H12N3O8P, charge -2, SMILES NC1=NC(=O)N([C@@H]2O[C@H](COP(=O)([O-])[O-])[C@@H](O)[C@H]2O)C=C1
- Phosphatidylglycine SA2 (MNXM3695; biggM:pgly_SA2)
- glycine (MNXM29; chebi:57305), C2H5NO2, charge 0, SMILES [NH3+]CC(=O)[O-]
- CDPdiacylglycerol (Saureus) (MNXM90614; biggM:cdpdag_SA)

The same reaction in each source database:
- BiGG PGLYSA_SA2 (Phosphatidylglycine Synthase (SA) 2): CMP C9H12N3O8P + H+ + 0.02 Phosphatidylglycine SA2 = Glycine + 0.02 CDPdiacylglycerol (Saureus)
